MNXR106016: Major Facilitator(MFS)

Reaction: all-trans-retinoate [side 1] + acetate [side 2] = all-trans-retinoate [side 2] + acetate [side 1]
Mass and charge balanced. Transport between compartments.
EC numbers: 2.A.1.13.1

The same reaction in each source database:
- BiGG r2114 (Major Facilitator(MFS)): Acetate [cytosol] + Retinoate [extracellular] = Acetate [extracellular] + Retinoate [cytosol]
- VMH r2114: Acetate [extracellular] + all-trans-retinoate [cytosol] => Acetate [cytosol] + all-trans-retinoate [extracellular]
